EC 5.4.2.9: phosphoenolpyruvate mutase (BRENDA)
Reaction: phosphoenolpyruvate = 3-phosphonopyruvate
Class: Isomerases > Intramolecular transferases > Phosphotransferases (phosphomutases)
Synonyms: carboxyphosphoenolpyruvate phosphonomutase, CPEP phosphonomutase, More, PEP mutase, PEP phosphomutase, PEPPM, phosphoenolpyruvate mutase, phosphoenolpyruvate phosphomutase, phosphomutase, phosphoenolpyruvate-phosphonopyruvate
KEGG pathways: Biosynthesis of secondary metabolites; Microbial metabolism in diverse environments; Phosphonate and phosphinate metabolism
MetaCyc pathways: 2-aminoethylphosphonate biosynthesis; FR-900098 and FR-33289 antibiotics biosynthesis; dehydrophos biosynthesis; fosfomycin biosynthesis; methylphosphonate biosynthesis; phosalacine biosynthesis; phosphinothricin tripeptide biosynthesis; rhizocticin A and B biosynthesis

Hidaka, T.; Imai, S.; Hara, O.; Anzai, H.; Murakami, T.; Nagaoka, K.; Seto, H. Carboxyphosphoenolpyruvate phosphonomutase, a novel enzyme catalyzing C-P bond formation (1990), J. Bacteriol., 172, 3066-3072.
Organisms: Streptomyces hygroscopicus, Streptomyces hygroscopicus SF1293
Protein: similar enzyme; SF1293; mutant NP71 [Streptomyces hygroscopicus]; SF1293 [Streptomyces hygroscopicus SF1293]
Natural substrates and products: phosphoenolpyruvate -> 3-phosphonopyruvate (enzyme catalyzes the formation of a C-P bond that is involved in the biosynthesis of the antibiotic bialaphos, i.e. SF-1293) [Streptomyces hygroscopicus, Streptomyces hygroscopicus SF1293]
Substrates and products: carboxyphosphoenolpyruvate -> phosphinopyruvate + CO2 [Streptomyces hygroscopicus, Streptomyces hygroscopicus SF1293]
Metals and ions: Mg2+ (increases activity) [Streptomyces hygroscopicus]
Inhibitors (-): EDTA (similar enzyme) [Streptomyces hygroscopicus]
Subunits: dimer (2 * 32000, SDS-PAGE, similar enzyme) [Streptomyces hygroscopicus]
Molecular weight: 32000 Da (2 * 32000, SDS-PAGE, similar enzyme) [Streptomyces hygroscopicus]; 45000-67000 Da (Streptomyces hygroscopicus SF1293, gel filtration, similar enzyme) [Streptomyces hygroscopicus]
pH optimum: 6.5 (similar enzyme) [Streptomyces hygroscopicus]
Temperature optimum: 35 °C (similar enzyme) [Streptomyces hygroscopicus]
pH stability: 5.5-8 (stable in this range, similar enzyme) [Streptomyces hygroscopicus]
Storage: -20°C, 80% ammonium sulfate suspension, stable for 1 month, similar enzyme [Streptomyces hygroscopicus]; 4°C, 50 mM MES buffer, pH 6.5, 1 mg protein/ml, stable for 1 week, similar enzyme [Streptomyces hygroscopicus]
Purification: SF1293, mutant NP71 [Streptomyces hygroscopicus]; similar enzyme [Streptomyces hygroscopicus]

Hidaka, T.; Seto, H. Comparison of two C-P bond-forming enzymes involved in the biosynthesis of bialaphos (1990), Agric. Biol. Chem., 54, 2467-2468.
Organisms: Streptomyces hygroscopicus, Streptomyces hygroscopicus SF1293
Protein: similar enzyme; SF1293; phosphoenolpyruvate phosphomutase and carboxyphosphoenolpyruvate phosphonomutase are distinct enzymes which are highly specific to their own substrates [Streptomyces hygroscopicus]; SF1293 [Streptomyces hygroscopicus SF1293]
Natural substrates and products: phosphoenolpyruvate -> 3-phosphonopyruvate (enzyme catalyzes the formation of a C-P bond that is involved in the biosynthesis of the antibiotic bialaphos, i.e. SF-1293) [Streptomyces hygroscopicus, Streptomyces hygroscopicus SF1293]
Substrates and products: carboxyphosphoenolpyruvate -> phosphinopyruvate + CO2 (similar enzyme, phosphoenolpyruvate phosphomutase and carboxyphosphoenolpyruvate phosphonomutase are distinct enzymes which are highly specific to their own substrates) [Streptomyces hygroscopicus]; phosphoenolpyruvate -> 3-phosphonopyruvate (equilibrium greatly favours phosphoenolpyruvate) [Streptomyces hygroscopicus, Streptomyces hygroscopicus SF1293]; phosphoenolpyruvate -> 3-phosphonopyruvate (phosphoenolpyruvate phosphomutase and carboxyphosphoenolpyruvate phosphonomutase are distinct enzymes which are highly specific to their own substrates) [Streptomyces hygroscopicus, Streptomyces hygroscopicus SF1293]
Names used: phosphoenolpyruvate phosphomutase and carboxyphosphoenolpyruvate phosphonomutase are distinct enzymes which are highly specific to their own substrates [Streptomyces hygroscopicus]

Bowman, E.; McQueney, M.; Barry, R.J.; Dunaway-Mariano, D. Catalysis and thermodynamics of the phosphoenolpyruvate/phosphonopyruvate rearrangement. Entry into the phosphonate class of naturally occuring organophosphorus compounds (1988), J. Am. Chem. Soc., 110, 5575-5576.
Organisms: Tetrahymena pyriformis
Natural substrates and products: phosphoenolpyruvate <=> 3-phosphonopyruvate (involved in the biosynthesis of the C-P bond, although the equilibrium greatly favours phosphoenolpyruvate)
Substrates and products: phosphoenolpyruvate <=> 3-phosphonopyruvate (equilibrium greatly favours phosphoenolpyruvate)
Metals and ions: Mg2+ (absolutely required); Mn2+ (activates)
Molecular weight: 40000 Da
pH optimum: 7.5 (assay at)
Temperature optimum: 25 °C (assay at)

Seidel, H.M.; Freeman, S.; Seto, H.; Knowles, J.R. Phosphonate biosynthesis: isolation of the enzyme responsible for the formation of a carbon-phosphorus bond (1988), Nature, 335, 457-458.
Organisms: Tetrahymena pyriformis
Substrates and products: phosphoenolpyruvate <=> 3-phosphonopyruvate (equilibrium greatly favours phosphoenolpyruvate)
Inhibitors (-): EDTA
KM: 0.067 mM for Phosphonopyruvate (30°C, pH 7.7)
kcat: 41 s-1 for Phosphonopyruvate (30°C, pH 7.7)
Subunits: dimer (2 * 33000, denaturing gel electrophoresis)
Molecular weight: 33000 Da (2 * 33000, denaturing gel electrophoresis); 69000 Da (non-denaturing gel electrophoresis)
pH optimum: 7.7 (assay at)
Temperature optimum: 30 °C (assay at)

Hidaka, T.; Mori, M.; Imai, S.; Hara, O.; Nagaoka, K.; Seto, H. Studies on the biosynthesis of bialaphos (SF-1293) 9. biochemical mechanism of C-P bond formation in bialaphos: discovery of phosphoenolpyruvate phosphomutase which catalyzes the formation of phosphonoenolpyruvate from phosphoenolpyruvate (1989), J. Antibiot., 42, 491-494.
Organisms: Streptomyces hygroscopicus, Streptomyces hygroscopicus SF1293
Protein: SF1293 [Streptomyces hygroscopicus, Streptomyces hygroscopicus SF1293]
Natural substrates and products: phosphoenolpyruvate -> 3-phosphonopyruvate (enzyme catalyzes the formation of a C-P bond that is involved in the biosynthesis of the antibiotic bialaphos, i.e. SF-1293) [Streptomyces hygroscopicus, Streptomyces hygroscopicus SF1293]
Substrates and products: phosphoenolpyruvate -> 3-phosphonopyruvate (equilibrium greatly favours phosphoenolpyruvate) [Streptomyces hygroscopicus, Streptomyces hygroscopicus SF1293]
Specific activity: 15.5 µmol/min/mg [Streptomyces hygroscopicus]
Stability: extremely instable [Streptomyces hygroscopicus]

Hidaka, T.; Hidaka, M.; Seto, H. Studies on the biosynthesis of bialaphos (SF-1293) 14. nucleotide sequence of phosphoenolpyruvate phosphomutase gene isolated from a bialaphos producing organism, Streptomyces hygroscopicus and its expression in Streptomyces lividans (1992), J. Antibiot., 45, 1977-1980.
Organisms: Streptomyces hygroscopicus, Streptomyces hygroscopicus SF1293
Protein: SF1293; expression in Streptomyces lividans [Streptomyces hygroscopicus]; SF1293 [Streptomyces hygroscopicus SF1293]
Substrates and products: phosphoenolpyruvate -> 3-phosphonopyruvate [Streptomyces hygroscopicus, Streptomyces hygroscopicus SF1293]

Bowman, E.D.; McQueney, M.S.; Scholten, J.D.; Dunaway-Mariano, D. Purification and characterization of the Tetrahymena pyriformis P-C bond forming enzyme phosphoenolpyruvate phosphomutase (1990), Biochemistry, 29, 7059-7063.
Organisms: Tetrahymena pyriformis
Protein: ATCC 151905
Reaction and mechanism: phosphoenolpyruvate = 3-phosphonopyruvate (mechanism)
Substrates and products: phosphoenolpyruvate -> 3-phosphonopyruvate
Metals and ions: Co2+ (Km: 0.002 mM); Co2+ (divalent metal ion required, 50% of the activation with Mg2+); Mg2+ (Km: 0.0058 mM); Mg2+ (divalent metal ion required: Mg2+, Co2+, Zn2+ or Mn2+, maximal activation with Mg2+); Mn2+ (Km: 0.007 mM); Mn2+ (divalent metal ion required, 30% of the activation with Mg2+); Zn2+ (Km: 0.007 mM); Zn2+ (divalent metal ion required, 40% of the activation with Mg2+)
Inhibitors (-): Mg2+
Ki: 0.3 mM for Mg2+ (pH 7.5)
KM: 0.002 mM for Phosphonopyruvate (pH 7.5)
kcat: 38 s-1 for Phosphonopyruvate
Subunits: dimer (2 * 38000, SDS-PAGE)
Molecular weight: 38000 Da (2 * 38000, SDS-PAGE); 81000 Da (gel filtration)
pH optimum: 5-9; 7.5 (assay at)
Temperature optimum: 25 °C (assay at)
Storage: -20°C, after quick freezing in a buffered solution, pH 7.5, 10% v/v glycerol, 50 mM triethanolamine, 0.5 mM DTT, 5 mM MgCl2, less than 20% loss of activity after 6 weeks

Seidel, H.M.; Pompliano, D.L.; Knowles, J.R. Phosphonate biosynthesis: molecular cloning of the gene for phosphonolpyruvate mutase from Tetrahymena pyriformis and overexpression of the gene product in Escherichia coli (1992), Biochemistry, 31, 2598-2608.
Organisms: Tetrahymena pyriformis
Protein: overexpression in Escherichia coli
Substrates and products: phosphoenolpyruvate -> 3-phosphonopyruvate
KM: 0.063 mM for Phosphonopyruvate (truncated enzyme, pH 7.5); 0.065 mM for Phosphonopyruvate (pH 7.5)
kcat: 60 s-1 for Phosphonopyruvate (pH 7.5); 71 s-1 for Phosphonopyruvate (truncated enzyme)
Specific activity: 113 µmol/min/mg
Subunits: x * 32688, gene expressed in Escherichia coli, value deduced from DNA sequence
Molecular weight: 32688 Da (x * 32688, gene expressed in Escherichia coli, value deduced from DNA sequence)
Purification: overexpression in Escherichia coli

Nakashita, H.; Shimazu, A.; Hidaka, T.; Seto, H. Purification and characterization of phosphoenolpyruvate phosphomutase from Pseudomonas gladioli B-1 (1992), J. Bacteriol., 174, 6857-6861.
Organisms: Burkholderia gladioli, Burkholderia gladioli B-1
Protein: B-1 [Burkholderia gladioli, Burkholderia gladioli B-1]
Substrates and products: phosphoenolpyruvate <=> 3-phosphonopyruvate (equilibrium greatly favours phosphoenolpyruvate) [Burkholderia gladioli, Burkholderia gladioli B-1]
Metals and ions: Co2+ (Km: 0.0012 mM) [Burkholderia gladioli]; Mg2+ (Km: 0.0035 mM) [Burkholderia gladioli]; Mn2+ (activates) [Burkholderia gladioli]; Mn2+ (Km: 0.000016 mM) [Burkholderia gladioli]; Zn2+ (Km: 0.0015 mM) [Burkholderia gladioli]
KM: 0.019 mM for Phosphonopyruvate (30°C, pH 7.5) [Burkholderia gladioli]
Subunits: tetramer (4 * 61000, SDS-PAGE) [Burkholderia gladioli]
Molecular weight: 61000 Da (4 * 61000, SDS-PAGE) [Burkholderia gladioli]; 220000 Da (PAGE) [Burkholderia gladioli]; 263000 Da (gel filtration) [Burkholderia gladioli]
pH optimum: 7.5-8 [Burkholderia gladioli]
Temperature optimum: 40 °C [Burkholderia gladioli]
Temperature range: 27 °C (27°C: about 50% of maximum activity, 45°C: about 70% of maximum activity) [Burkholderia gladioli]
pH stability: 5.5-9 (25°C, 30 min, highest stability in this range, pH 9.1: 50% loss of activity, pH 5.2: complete loss of activity) [Burkholderia gladioli]
Thermal stability: 25 °C (pH 7.5, 30 min, no loss of activity) [Burkholderia gladioli]; 30 °C (pH 7.5, 30 min, 2% loss of activity) [Burkholderia gladioli]; 35 °C (pH 7.5, 30 min, 51% loss of activity) [Burkholderia gladioli]; 40 °C (pH 7.5, 30 min, 64% loss of activity) [Burkholderia gladioli]; 45 °C (pH 7.5, 30 min, 71% loss of activity) [Burkholderia gladioli]; 50 °C (pH 7.5, 30 min, 92% loss of activity) [Burkholderia gladioli]; 60 °C (pH 7.5, 30 min, complete loss of activity) [Burkholderia gladioli]
Storage: -20°C, 50% glycerol, 25 mM potassium phosphate, pH 7 [Burkholderia gladioli]

Seidel, H.M.; Knowles, J.R. Interaction of inhibitors with phosphoenolpyruvate mutase: implications for the reaction mechanism and the nature of the active site (1994), Biochemistry, 33, 5641-5646.
Organisms: Streptomyces hygroscopicus, Tetrahymena pyriformis
Reaction and mechanism: phosphoenolpyruvate = 3-phosphonopyruvate (mechanism) [Tetrahymena pyriformis, Streptomyces hygroscopicus]
Substrates and products: phosphoenolpyruvate -> 3-phosphonopyruvate [Tetrahymena pyriformis, Streptomyces hygroscopicus]
Inhibitors (-): Br- (noncompetitive) [Tetrahymena pyriformis]; Cl- (noncompetitive) [Tetrahymena pyriformis]; H2PO2- (noncompetitive) [Tetrahymena pyriformis]; HCO2- (noncompetitive) [Tetrahymena pyriformis]; HCO3- (noncompetitive) [Tetrahymena pyriformis]; HPO32- (competitive) [Tetrahymena pyriformis]; I- (noncompetitive) [Tetrahymena pyriformis]; isocitrate analogues [Tetrahymena pyriformis]; NO2- (noncompetitive) [Tetrahymena pyriformis]; NO3- (noncompetitive) [Tetrahymena pyriformis]; oxalate (synergistic inhibition in combination with a small noncompetitive inhibitor) [Tetrahymena pyriformis]; PO43- (competitive) [Tetrahymena pyriformis]; SO32- (noncompetitive) [Tetrahymena pyriformis]; SO42- (competitive) [Tetrahymena pyriformis]; VO43- (competitive) [Tetrahymena pyriformis]
Ki: 0.025 mM for oxalate (pH 7.5) [Tetrahymena pyriformis]
KM: 0.01 mM for Phosphonopyruvate (pH 7.5) [Tetrahymena pyriformis]
kcat: 150 s-1 for Phosphonopyruvate (pH 7.5) [Tetrahymena pyriformis]

Freeman, S.; Seidel, H.M.; Schwalbe, C.H.; Knowles, J.R. Phosphonate biosynthesis: the stereochemical course of phosphoenolpyruvate phosphomutase (1989), J. Am. Chem. Soc., 111, 9233-9234.
Organisms: Tetrahymena pyriformis
Reaction and mechanism: phosphoenolpyruvate = 3-phosphonopyruvate stereochemistry
Substrates and products: phosphoenolpyruvate -> 3-phosphonopyruvate

Seidel, H.M.; Freeman, S.; Schwalbe, C.H.; Knowles, J.R. Phosphonate biosynthesis: the stereochemical course of phosphoenolpyruvate mutase (1990), J. Am. Chem. Soc., 112, 8149-8155.
Organisms: Tetrahymena pyriformis
Reaction and mechanism: phosphoenolpyruvate = 3-phosphonopyruvate (stereochemistry)
Substrates and products: phosphoenolpyruvate -> 3-phosphonopyruvate

Huang, K.; Li, Z.; Jia, Y.; Dunaway-Mariano, D.; Herzberg, O. Helix swapping between two alpha/beta barrels: crystal structure of phosphoenolpyruvate mutase with bound Mg(2+)-oxalate (1999), Structure Fold. Des., 7, 539-548.
Organisms: Mytilus edulis
Reaction and mechanism: phosphoenolpyruvate = 3-phosphonopyruvate (mechanism)
Substrates and products: phosphoenolpyruvate <=> 3-phosphonopyruvate
Inhibitors (-): Mg2+-oxalate
Subunits: tetramer (crystallization data)
Crystal structure: in complex with Mg2+-oxalate

Kim, J.; Dunaway-Mariano, D. Phosphoenolpyruvate mutase catalysis of phosphoryl transfer in phosphoenolpyruvate: kinetics and mechanism of phosphorus-carbon bond formation (1996), Biochemistry, 35, 4628-4635.
Organisms: Tetrahymena pyriformis
Substrates and products: phosphoenolpyruvate <=> 3-phosphonopyruvate
Metals and ions: Mg2+ (or Mn2+ required); Mn2+ (or Mg2+ required)
Inhibitors (-): oxalate (competitive); oxalylphosphate (competitive)
Ki: 0.032 mM for oxalate (25°C, pH 7.5); 0.18 mM for oxalylphosphate (25°C, pH 7.5)
KM: 0.0035 mM for Phosphonopyruvate (25°C, pH 7.5); 0.77 mM for phosphoenolpyruvate (25°C, pH 7.5)

Sarkar, M.; Hamilton, C.J.; Fairlamb, A.H. Properties of phosphoenolpyruvate mutase, the first enzyme in the aminoethylphosphonate biosynthetic pathway in Trypanosoma cruzi (2003), J. Biol. Chem., 278, 22703-22708.
Organisms: Trypanosoma cruzi
Protein: PEPM (Q8T8D9) (expressed during epimastygote, trypomastigote, mammalian amastigote stage)
Substrates and products: phosphoenolpyruvate -> 3-phosphonopyruvate
Metals and ions: Co2+ (divalent cation required, in decreasing order of activitation: Mg2+, Co2+, Mn2+, Zn2+, Ni2+); Mg2+ (absolutely required); Mg2+ (Km: 0.0084 mM); Mg2+ (divalent cation required, in decreasing order of activitation: Mg2+, Co2+, Mn2+, Zn2+, Ni2+); Mn2+ (divalent cation required, in decreasing order of activitation: Mg2+, Co2+, Mn2+, Zn2+, Ni2+); no activation by Ca2+; Ni2+ (divalent cation required, in decreasing order of activitation: Mg2+, Co2+, Mn2+, Zn2+, Ni2+); Zn2+ (divalent cation required, in decreasing order of activitation: Mg2+, Co2+, Mn2+, Zn2+, Ni2+)
KM: 0.008 mM for Phosphonopyruvate (25°C, pH 8.0)
Specific activity: 54 µmol/min/mg (25°C, pH 8.0)
Localisation: cytosol; particle-bound (large granule fraction)
pH optimum: 8

Liu, S.; Lu, Z.; Jia, Y.; Dunaway-Mariano, D.; Herzberg, O. Dissociative phosphoryl transfer in PEP mutase catalysis: structure of the enzyme/sulfopyruvate complex and kinetic properties of mutants (2002), Biochemistry, 41, 10270-10276.
Organisms: Mytilus edulis
Protein: P56839
Reaction and mechanism: phosphoenolpyruvate = 3-phosphonopyruvate (mechanism)
Inhibitors (-): sulfopyruvate
Ki: 0.022 mM for sulfopyruvate (25°C, pH 7.5)
KM: 0.0016 mM for Phosphonopyruvate (25°C, pH 7.5); 0.0032 mM for Phosphonopyruvate (mutant N122D, 25°C, pH 7.5); 0.0065 mM for Phosphonopyruvate (mutant H190A, 25°C, pH 7.5); 0.0078 mM for Phosphonopyruvate (mutant D58N, 25°C, pH 7.5); 0.038 mM for Phosphonopyruvate (mutant N122A, 25°C, pH 7.5); 0.054 mM for Phosphonopyruvate (mutant R159A, 25°C, pH 7.5)
Variants: D58A (no enzymic activity); D58N (Km: 0.0078 mM); D58S (no enzymic activity); H190A (Km: 0.0065 mM); N122A (Km: 0.038 mM); N122D (Km: 0.0032 mM); R159A (Km: 0.054 mM)

Ternan, N.G.; McGrath, J.W.; Quinn, J.P. Phosphoenolpyruvate phosphomutase activity in an L-phosphonoalanine-mineralizing strain of burkholderia cepacia (1998), Appl. Environ. Microbiol., 64, 2291-2294.
Organisms: Burkholderia cepacia
Protein: phosphonoalanine-induced
Substrates and products: phosphoenolpyruvate -> 3-phosphonopyruvate

Kim, A.; Kim, J.; Martin, B.M.; Dunaway-Mariano, D. Isolation and characterization of the carbon-phosphorus bond-forming enzyme phosphoenolpyruvate mutase from the mollusk Mytilus edulis (1998), J. Biol. Chem., 273, 4443-4448.
Organisms: Mytilus edulis
Metals and ions: Co2+ (Km: 0.0003 mM); Mg2+ (Km: 0.004 mM); Mn2+ (Km: 0.00011 mM); no activation by Ca2+; Ni2+ (Km: 0.0022 mM); Zn2+ (Km: 0.00018)
Subunits: tetramer (4 * 34000, SDS-PAGE)
Molecular weight: 34000 Da (4 * 34000, SDS-PAGE); 144000 Da (gel filtration)
Storage: -80°C, TEA buffer, pH 7.5, 10% glycerol, 4 weeks, minimal losses of activity; 4°C, TEA buffer, pH 7.5, 10% glycerol, 2 weeks, minimal losses of activity

Jia, Y.; Lu, Z.; Huang, K.; Herzberg, O.; Dunaway-Mariano, D. Insight into the mechanism of phosphoenolpyruvate mutase catalysis derived from site-directed mutagenesis studies of active site residues (1999), Biochemistry, 38, 14165-14173.
Organisms: Mytilus edulis
Reaction and mechanism: phosphoenolpyruvate = 3-phosphonopyruvate (mechanism)
Variants: D58A (D58 functions in phosphoryl transfer); D85A (D85, D87, E114 function in Mg2+-binding); D87A (D85, D87, E114 function in Mg2+-binding); E114A (D85, D87, E114 function in Mg2+-binding); R159A (R159 functions in phosphoenolpyruvate carboxylate binding)

Liu, S.; Lu, Z.; Han, Y.; Jia, Y.; Howard, A.; Dunaway-Mariano, D.; Herzberg, O. Conformational flexibility of PEP mutase (2004), Biochemistry, 43, 4447-4453.
Organisms: Mytilus edulis
Protein: P56839
Substrates and products: 3-phosphonopyruvate <=> phosphoenolpyruvate; phosphoenolpyruvate <=> 3-phosphonopyruvate
KM: 0.0016 mM for 3-phosphonopyruvate (wild-type, pH 7.5, 25°C); 0.0059 mM for 3-phosphonopyruvate (mutant K120R, pH 7.5, 25°C); 0.038 mM for 3-phosphonopyruvate (mutant N122A, pH 7.5, 25°C); 0.046 mM for 3-phosphonopyruvate (mutant K120A, pH 7.5, 25°C); 0.06 mM for 3-phosphonopyruvate (mutant L124A, pH 7.5, 25°C)
kcat: 0.006 s-1 for 3-phosphonopyruvate (mutant N122A, pH 7.5, 25°C); 0.0098 s-1 for 3-phosphonopyruvate (mutant L124A, pH 7.5, 25°C); 0.32 s-1 for 3-phosphonopyruvate (mutant K120R, pH 7.5, 25°C); 0.34 s-1 for 3-phosphonopyruvate (mutant K120A, pH 7.5, 25°C); 34 s-1 for 3-phosphonopyruvate (wild-type, pH 7.5, 25°C)
Variants: D58A (crystallization data); K120A (30fold increase in Km-value); K120R (3fold increase in Km-value); L124A (40fold increase in Km-value); N122A (25fold increase in Km-value)
Crystal structure: of wild-type and mutant D58A, both in apo state and in complex with Mg2+

Circello, B.T.; Eliot, A.C.; Lee, J.H.; van der Donk, W.A.; Metcalf, W.W. Molecular cloning and heterologous expression of the dehydrophos biosynthetic gene cluster (2010), Chem. Biol., 17, 402-411.
Organisms: Streptomyces luridus
Natural substrates and products: phosphoenolpyruvate -> 3-phosphonopyruvate
Cloning: a Streptomyces luridus library is constructed
Names used: PEP mutase; phosphoenolpyruvate mutase

Ramos-Figueroa, J.S.; Palmer, D.R.J.; Horsman, G.P. Phosphoenolpyruvate mutase-catalyzed C-P bond formation mechanistic ambiguities and opportunities (2022), ChemBioChem, 23, e202200285.
Organisms: Mytilus edulis, Tetrahymena pyriformis, Trypanosoma cruzi
Protein: P56839 [Mytilus edulis]
Natural substrates and products: 3-phosphonopyruvate <=> phosphoenolpyruvate (thermodynamically favored direction of reaction) [Trypanosoma cruzi, Tetrahymena pyriformis, Mytilus edulis]; phosphoenolpyruvate <=> 3-phosphonopyruvate [Trypanosoma cruzi, Tetrahymena pyriformis, Mytilus edulis]
Metals and ions: Mg2+ (required, 5 mM used in assay conditions) [Mytilus edulis]; Mg2+ (required) [Tetrahymena pyriformis, Trypanosoma cruzi]
Inhibitors (-): (+/-)-epoxycarballylate [Mytilus edulis, Tetrahymena pyriformis]; 2-oxoglutarate [Mytilus edulis, Tetrahymena pyriformis]; 2-Phosphoglycolate [Mytilus edulis, Tetrahymena pyriformis]; 3-phosphonopyruvate (substrate inhibition) [Mytilus edulis, Tetrahymena pyriformis]; carboxyethylphosphonate [Mytilus edulis, Tetrahymena pyriformis]; cis-aconitate [Mytilus edulis, Tetrahymena pyriformis]; citrate [Mytilus edulis, Tetrahymena pyriformis]; D-isocitrate [Mytilus edulis, Tetrahymena pyriformis]; D-malate [Mytilus edulis, Tetrahymena pyriformis]; D-phosphomalate [Mytilus edulis, Tetrahymena pyriformis]; fosfomycin [Mytilus edulis, Tetrahymena pyriformis]; fumarate [Mytilus edulis, Tetrahymena pyriformis]; Glutarate [Mytilus edulis, Tetrahymena pyriformis]; glyphosate [Mytilus edulis, Tetrahymena pyriformis]; Itaconate [Mytilus edulis, Tetrahymena pyriformis]; L-isocitrate [Mytilus edulis, Tetrahymena pyriformis]; L-malate [Mytilus edulis, Tetrahymena pyriformis]; L-phosphomalate [Mytilus edulis, Tetrahymena pyriformis]; Maleate [Mytilus edulis, Tetrahymena pyriformis]; mesaconate [Mytilus edulis, Tetrahymena pyriformis]; oxalate [Mytilus edulis, Tetrahymena pyriformis]; oxamate [Mytilus edulis, Tetrahymena pyriformis]; phophonoformate [Mytilus edulis, Tetrahymena pyriformis]; phosphoenolpyruvate (substrate inhibition) [Mytilus edulis, Tetrahymena pyriformis]; phosphonoacetaldehyde [Mytilus edulis, Tetrahymena pyriformis]; phosphonoacetone [Mytilus edulis, Tetrahymena pyriformis]; phosphonomethylacrylate [Mytilus edulis, Tetrahymena pyriformis]; succinate [Mytilus edulis, Tetrahymena pyriformis]; sulfopyruvate [Mytilus edulis, Tetrahymena pyriformis]; trans-aconitate [Mytilus edulis, Tetrahymena pyriformis]; trans-glutaconate [Mytilus edulis, Tetrahymena pyriformis]; tricarballylate [Mytilus edulis, Tetrahymena pyriformis]
KM: 0.0016 mM for 3-phosphonopyruvate (wild type enzyme, at pH 7.5 and 25°C) [Mytilus edulis]; 0.0032 mM for 3-phosphonopyruvate (mutant enzyme N122D, at pH 7.5 and 25°C) [Mytilus edulis]; 0.0034 mM for 3-phosphonopyruvate (mutant enzyme D87A, at pH 7.5 and 25°C) [Mytilus edulis]; 0.0059 mM for 3-phosphonopyruvate (mutant enzyme K120R, at pH 7.5 and 25°C) [Mytilus edulis]; 0.0065 mM for 3-phosphonopyruvate (mutant enzyme H190A, at pH 7.5 and 25°C) [Mytilus edulis]; 0.0078 mM for 3-phosphonopyruvate (mutant enzyme D58N, at pH 7.5 and 25°C) [Mytilus edulis]; 0.038 mM for 3-phosphonopyruvate (mutant enzyme N122A, at pH 7.5 and 25°C) [Mytilus edulis]; 0.046 mM for 3-phosphonopyruvate (mutant enzyme K120A, at pH 7.5 and 25°C) [Mytilus edulis]; 0.054 mM for 3-phosphonopyruvate (mutant enzyme R159A, at pH 7.5 and 25°C) [Mytilus edulis]; 0.06 mM for 3-phosphonopyruvate (mutant enzyme L124A, at pH 7.5 and 25°C) [Mytilus edulis]; 0.116 mM for 3-phosphonopyruvate (mutant enzyme E114A, at pH 7.5 and 25°C) [Mytilus edulis]; 2.5 mM for 3-phosphonopyruvate (mutant enzyme D85A, at pH 7.5 and 25°C) [Mytilus edulis]
kcat: 0.001 s-1 for 3-phosphonopyruvate (mutant enzyme R159A, at pH 7.5 and 25°C) [Mytilus edulis]; 0.00244 s-1 for 3-phosphonopyruvate (mutant enzyme H190A, at pH 7.5 and 25°C) [Mytilus edulis]; 0.00377 s-1 for 3-phosphonopyruvate (mutant enzyme E114A, at pH 7.5 and 25°C) [Mytilus edulis]; 0.006 s-1 for 3-phosphonopyruvate (mutant enzyme N122A, at pH 7.5 and 25°C) [Mytilus edulis]; 0.00907 s-1 for 3-phosphonopyruvate (mutant enzyme N122D, at pH 7.5 and 25°C) [Mytilus edulis]; 0.0098 s-1 for 3-phosphonopyruvate (mutant enzyme L124A, at pH 7.5 and 25°C) [Mytilus edulis]; 0.0145 s-1 for 3-phosphonopyruvate (mutant enzyme D58N, at pH 7.5 and 25°C) [Mytilus edulis]; 0.072 s-1 for 3-phosphonopyruvate (mutant enzyme D85A, at pH 7.5 and 25°C) [Mytilus edulis]; 0.171 s-1 for 3-phosphonopyruvate (mutant enzyme D87A, at pH 7.5 and 25°C) [Mytilus edulis]; 0.32 s-1 for 3-phosphonopyruvate (mutant enzyme K120R, at pH 7.5 and 25°C) [Mytilus edulis]; 0.34 s-1 for 3-phosphonopyruvate (mutant enzyme K120A, at pH 7.5 and 25°C) [Mytilus edulis]; 33.9 s-1 for 3-phosphonopyruvate (wild type enzyme, at pH 7.5 and 25°C) [Mytilus edulis]
Variants: D58A (the mutation abolishes the enzyme activity) [Mytilus edulis]; D58N (the mutant shows strongly reduced kcat and increased Km values compared to the wild type enzyme) [Mytilus edulis]; D58S (the mutation abolishes the enzyme activity) [Mytilus edulis]; D85A (the mutant shows strongly reduced kcat and strongly increased Km values compared to the wild type enzyme) [Mytilus edulis]; D87A (the mutant shows strongly reduced kcat and increased Km values compared to the wild type enzyme) [Mytilus edulis]; E114A (the mutant shows strongly reduced kcat and increased Km values compared to the wild type enzyme) [Mytilus edulis]; H190A (the mutant shows strongly reduced kcat and increased Km values compared to the wild type enzyme) [Mytilus edulis]; K120A (the mutant shows strongly reduced kcat and increased Km values compared to the wild type enzyme) [Mytilus edulis]; K120R (the mutant shows strongly reduced kcat and increased Km values compared to the wild type enzyme) [Mytilus edulis]; L124A (the mutant shows strongly reduced kcat and increased Km values compared to the wild type enzyme) [Mytilus edulis]; N122A (the mutant shows strongly reduced kcat and increased Km values compared to the wild type enzyme) [Mytilus edulis]; N122D (the mutant shows strongly reduced kcat and increased Km values compared to the wild type enzyme) [Mytilus edulis]; R159A (the mutant shows strongly reduced kcat and increased Km values compared to the wild type enzyme) [Mytilus edulis]
Subunits: homodimer [Tetrahymena pyriformis]; homotetramer (4 * 33000, SDS-PAGE) [Mytilus edulis]
Cloning: expressed in Escherichia coli [Mytilus edulis, Tetrahymena pyriformis, Trypanosoma cruzi]
Names used: PPM [Trypanosoma cruzi, Tetrahymena pyriformis, Mytilus edulis]